N(6),N(6),N(6)-trimethyl-L-lysyl(9)-[histone H3] + 2-oxoglutarate + O2 = N(6),N(6)-dimethyl-L-lysyl(9)-[histone H3] + formaldehyde + succinate + CO2
Rhea reaction RHEA:60204

Left side:
- N(6),N(6),N(6)-trimethyl-L-lysyl(9)-[histone H3]: GENERIC:15538; reactive part N(6),N(6),N(6)-trimethyl-L-lysine residue (CHEBI:61961, position 9)
- 2-oxoglutarate [2-oxoglutarate(2−)]: CHEBI:16810; formula C5H4O5, charge -2; SMILES O=C([O-])CCC(=O)C(=O)[O-]
- O2 [dioxygen]: CHEBI:15379; formula O2, charge 0; SMILES O=O
Right side:
- N(6),N(6)-dimethyl-L-lysyl(9)-[histone H3]: GENERIC:15541; reactive part N(6),N(6)-dimethyl-L-lysine residue (CHEBI:61976, position 9)
- formaldehyde: CHEBI:16842; formula CH2O, charge 0; SMILES C=O
- succinate [succinate(2−)]: CHEBI:30031; formula C4H4O4, charge -2; SMILES O=C([O-])CCC(=O)[O-]
- CO2 [carbon dioxide]: CHEBI:16526; formula CO2, charge 0; SMILES O=C=O
Reaction SMILES (left to right): *N[C@@H](CCCC[N+](C)(C)C)C(*)=O.O=C([O-])CCC(=O)C(=O)[O-].O=O>>*N[C@@H](CCCC[NH+](C)C)C(*)=O.[H]C([H])=O.O=C([O-])CCC(=O)[O-].O=C=O
Status: approved, chemically balanced.
Cross-references: MetaCyc RXN-20623
Comment: RHEA:60204 part of RHEA:60200
Specific form of: N(6),N(6),N(6)-trimethyl-L-lysyl-[protein] + 2-oxoglutarate + O2 = N(6),N(6)-dimethyl-L-lysyl-[protein] + formaldehyde + succinate + CO2 (RHEA:61952)

Enzymes curated in Swiss-Prot (1 proteins, 1 organisms):
- Homo sapiens (Human): KDM4E, Lysine-specific demethylase 4E (B2RXH2; physiological direction left-to-right; curator inference; PMID:21914792)

Literature: PMID:16732292, PMID:16732293, PMID:16738407, PMID:16603238
